rescinnamine
Homo sapiens, Comparative Toxicogenomics Database, MeSH C084826

Rescinnamine results in increased expression of mRNA:
- ABCB1 (PMID 7476894)

Rescinnamine results in decreased activity of protein:
- KCNH2 (PMID 28551711)
